S1P1 pathway

Organism: Homo sapiens
Source: NCI-Nature Pathway Interaction Database s1p_s1p1_pathway

Outcomes:
- receptor internalization: activated by: S1P1/S1P {active, form 2}
- negative regulation of cAMP metabolic process: activated by: S1P1/S1P/Gi {active}
- negative regulation of T cell proliferation: activated by: S1P1/S1P/Gi {active}

Steps (the source gives no order; links and order are inferred where one step's product is used by another):

Reaction 1: Complex assembly
Inputs: PDGF-BB/PDGFRB (dimer) {active, form 1} [integral to membrane] + PLCgamma1 (PLCG1) {active, O4'-phospho-L-tyrosine at 771, O4'-phospho-L-tyrosine at 782, O4'-phospho-L-tyrosine at 1253}
Outputs: PDGF-BB/PDGFRB (dimer)/PLCgamma1 {active, form 1} [integral to membrane]
Where:
  PDGF-BB/PDGFRB (dimer) {active, form 1} = complex of 2 PDGFB, 2 PDGFRB {O4'-phospho-L-tyrosine at 579, O4'-phospho-L-tyrosine at 581, O4'-phospho-L-tyrosine at 716, O4'-phospho-L-tyrosine at 740, O4'-phospho-L-tyrosine at 751, O4'-phospho-L-tyrosine at 763, O4'-phospho-L-tyrosine at 771, O4'-phospho-L-tyrosine at 775, O4'-phospho-L-tyrosine at 857, O4'-phospho-L-tyrosine at 1009, O4'-phospho-L-tyrosine at 1021}
  PDGF-BB/PDGFRB (dimer)/PLCgamma1 {active, form 1} = complex of 2 PDGFRB {O4'-phospho-L-tyrosine at 759, O4'-phospho-L-tyrosine at 857}, 2 PDGFB, PLCgamma1 (PLCG1) {active, O4'-phospho-L-tyrosine at 771, O4'-phospho-L-tyrosine at 782, O4'-phospho-L-tyrosine at 1253}
Evidence (PubMed): 10463951
Followed by: step 2

Reaction 2: Transport with reaction
Inputs: SPHK1 [cytoplasm]
Outputs: SPHK1 {active} [plasma membrane]
Enzyme or catalyst: PDGF-BB/PDGFRB (dimer)/PLCgamma1 {active, form 1} [integral to membrane]
Activated by: the process calcium-dependent phospholipase C activity
Evidence (PubMed): 10463951
Followed by: step 3

Reaction 3
Inputs: sphingosine
Outputs: S1P [cytoplasm]
Enzyme or catalyst: SPHK1 {active} [plasma membrane]
Followed by: step 4

Reaction 4: Transport
Inputs: S1P [cytoplasm]
Outputs: S1P [extracellular region]
Enzyme or catalyst: ABCC1
Evidence (PubMed): 17050692
Followed by: step 6

Reaction 5: Gene expression
Product: S1P1 (S1PR1)
Activated by: VEGFR2/VEGFA (dimer) {active} [plasma membrane]
Where:
  VEGFR2/VEGFA (dimer) {active} = complex of 2 VEGFA, 2 VEGFR2 (KDR) {O4'-phospho-L-tyrosine at 951, O4'-phospho-L-tyrosine at 1054, O4'-phospho-L-tyrosine at 1059, O4'-phospho-L-tyrosine at 1175, O4'-phospho-L-tyrosine at 1214, O4'-phospho-L-tyrosine at 1305, O4'-phospho-L-tyrosine at 1309, O4'-phospho-L-tyrosine at 1319}
Evidence (PubMed): 12963813
Followed by: step 17, step 6

Reaction 6: Complex assembly
Inputs: S1P [extracellular region] + S1P1 (S1PR1)
Outputs: S1P1/S1P {active, form 1}
Where:
  S1P1/S1P {active, form 1} = complex of S1P, S1P1 (S1PR1) {active}
Followed by: step 14, step 11, step 15, step 12, step 7, step 16

Reaction 7: Complex assembly
Inputs: Gi family + S1P1/S1P {active, form 1}
Outputs: S1P1/S1P/Gi {active}
Where:
  Gi family = any of GNAI2, GNAI3, GNAO2, GNAO1, GNAZ, GNAI1
  S1P1/S1P/Gi {active} = complex of Gi family {active}, S1P, S1P1 (S1PR1) {active}
  Gi family {active} = any of GNAI2, GNAI3, GNAO2, GNAO1, GNAZ, GNAI1
Evidence (PubMed): 9660876
Followed by: step 10, step 8, negative regulation of T cell proliferation, negative regulation of cAMP metabolic process

Reaction 8
Inputs: Erk1-2
Outputs: Erk1-2-active (MAPK3) {active}
Enzyme or catalyst: S1P1/S1P/Gi {active}
Where:
  Erk1-2 = any of Erk1 (MAPK3), Erk2 (MAPK1)
  Erk1-2-active (MAPK3) {active} = any of Erk1 (MAPK3) {active, O-phospho-L-threonine at 201, O4'-phospho-L-tyrosine at 203}, Erk2 (MAPK1) {active, O-phospho-L-threonine at 182, O4'-phospho-L-tyrosine at 184}
Evidence (PubMed): 12175535
Followed by: step 9

Reaction 9: Gene expression
Product: COX-2 (PTGS2)
Activated by: Erk1-2-active (MAPK3) {active}
Evidence (PubMed): 12796504

Reaction 10
Inputs: PLCgamma1 (PLCG1)
Outputs: PLCgamma1 (PLCG1) {active}
Compartment: cytoplasm
Enzyme or catalyst: S1P1/S1P/Gi {active}

Reaction 11
Inputs: S1P1/S1P {active, form 1}
Outputs: S1P1/S1P {active, form 2}
Enzyme or catalyst: PKC (PRRT2) [cytoplasm]
Where:
  S1P1/S1P {active, form 2} = complex of S1P1 (S1PR1) {active, O-phospho-L-threonine, O-phospho-L-serine}, S1P
Evidence (PubMed): 12782628, 11741892
Followed by: receptor internalization

Reaction 12: Complex assembly
Inputs: PDGF-BB/PDGFRB (dimer) {active, form 1} [integral to membrane] + S1P1/S1P {active, form 1}
Outputs: S1P1/S1P/PDGF-BB/PDGFRB (dimer) {active} [integral to membrane]
Where:
  S1P1/S1P/PDGF-BB/PDGFRB (dimer) {active} = complex of 2 PDGFRB {O4'-phospho-L-tyrosine at 759, O4'-phospho-L-tyrosine at 857}, S1P, 2 PDGFB, S1P1 (S1PR1) {active}
Evidence (PubMed): 11709084
Followed by: step 13

Reaction 13: Complex assembly
Inputs: S1P1/S1P/PDGF-BB/PDGFRB (dimer) {active}
Compartment: integral to membrane

Reaction 14
Inputs: PLC beta 2 (PLCB2)
Outputs: PLC beta 2 (PLCB2) {active}
Enzyme or catalyst: S1P1/S1P {active, form 1}

Reaction 15
Inputs: RhoA/GDP {inactive}
Outputs: RhoA/GTP {active}
Enzyme or catalyst: S1P1/S1P {active, form 1}
Where:
  RhoA/GDP {inactive} = complex of GDP, RHOA
  RhoA/GTP {active} = complex of GTP, RHOA
Evidence (PubMed): 11150298

Reaction 16
Inputs: RAC1/GDP {inactive, form 1}
Outputs: RAC1/GTP {active, form 1}
Enzyme or catalyst: S1P1/S1P {active, form 1}
Where:
  RAC1/GDP {inactive, form 1} = complex of Rac1, GDP
  RAC1/GTP {active, form 1} = complex of Rac1, GTP
Evidence (PubMed): 11150298, 17257496

Reaction 17
Inputs: S1P1 (S1PR1)
Outputs: S1P1 (S1PR1) {N4-glycosyl-L-asparagine at 30}
Evidence (PubMed): 12087059, 15750791

Participating genes (21): ABCC1, GNAI1, GNAI2, GNAI3, GNAO1, GNAZ, KDR, MAPK1, MAPK3, P29777, PDGFB, PDGFRB, PLCB2, PLCG1, PRRT2, PTGS2, RAC1, RHOA, S1PR1, SPHK1, VEGFA